A lipid-related gene of Saccharomyces cerevisiae S288c (LIPID MAPS Proteome Database).

EC Number: 1.1.1.34
Catalytic Activity: (R)-mevalonate + CoA + 2 NADP(+) = (S)-3- hydroxy-3-methylglutaryl-CoA + 2 NADPH. {ECO:0000255 PROSITE- ProRule:PRU10003}.
Function: One of 2 isozymes that catalyze the conversion of HMG- CoA to mevalonate. It is the rate-limiting enzyme of the sterol biosynthesis pathway. Involved in ergosterol biosynthesis. {ECO:0000269 PubMed:3526336, ECO:0000269 PubMed:9292983}.
Pathway: Metabolic intermediate biosynthesis; (R)-mevalonate biosynthesis; (R)-mevalonate from acetyl-CoA: step 3/3.
Similarity: Belongs to the HMG-CoA reductase family. {ECO:0000305}.
Similarity: Contains 1 SSD (sterol-sensing) domain. {ECO:0000255 PROSITE-ProRule:PRU00199}.
Subcellular Location: Endoplasmic reticulum membrane; Multi-pass membrane protein. Nucleus envelope.
KEGG pathways: Terpenoid backbone biosynthesis
GO function: hydroxymethylglutaryl-CoA reductase (NADPH) activity (IDA); NADP binding (IEA)
GO process: coenzyme A metabolic process (IEA); ergosterol biosynthetic process (IMP); isopentenyl diphosphate biosynthetic process, mevalonate pathway (IC)
GO component: endoplasmic reticulum membrane (IDA); integral component of membrane (IEA); nuclear envelope (IDA)
Domains: HMG-CoA reductase, N-terminal domain; Hydroxymethylglutaryl-CoA reductase, N-terminal; Hydroxymethylglutaryl-CoA reductase, class I/II; Hydroxymethylglutaryl-CoA reductase, class I/II, NAD/NADP-binding domain; Hydroxymethylglutaryl-CoA reductase, class I/II, catalytic domain; Hydroxymethylglutaryl-CoA reductase, class I/II, conserved site; Hydroxymethylglutaryl-CoA reductase, class I/II, substrate-binding domain; Hydroxymethylglutaryl-CoA reductase, eukaryotic/arcaheal type; Sterol-sensing domain

Name of this entry: HMG1, hydroxymethylglutaryl-CoA reductase (NADPH) HMG1 (Saccharomyces cerevisiae S288c).